Text mining of the figure suggests these Homo sapiens genes: PRKAG1, PRKAA1, PRKAA2, PRKAB1, PRKAB2, IMPACT, PRKAG3, PRKAG2

Caption: There are several potential alterations in cellular metabolism and signaling as a consequence of dysregulated AMPK-glycogen physical and functional interactions that represent key knowledge gaps in our current understanding and warrant further investigation in future studies. These potential alterations include changes in AMPK localization, translocation, substrates, and signaling pathway crosstalk, and subsequently, alterations in gene expression, cellular metabolism and glycogen storage.
Paper: Interactive Roles for AMPK and Glycogen from Cellular Energy Sensing to Exercise Metabolism. Natalie R. Janzen, et al. Int J Mol Sci. 2018 Nov;19(11):3344. PMC6274970, Figure 2
Pathway figure: Interactive Roles for AMPK and Glycogen from Cellular Energy Sensing to Exercise Metabolism
